VRK1: pathway-derived functional interactions
Reactome functional interaction network. Organism: Homo sapiens.

- VRK1 acts on [catalysis] BANF1, EMD.
- VRK1 is functionally linked, without direction, to [same complex, shared input] ANKLE2.